# LIN54
Organism: Homo sapiens
Identifier: Q6MZP7
Protein name: Protein lin-54 homolog

Regulation collected from pathway and interaction resources:
- E2F4 (Transcription factor E2F4) induces transcription of LIN54 [PAZAR, ReMap, TRRUST, DoRothEA confidence A; PMID 19725879]
- FOXP3 (Forkhead box protein P3) regulates transcription of LIN54 [HTRIdb; PMID 20554955]
- Binding partners, no direction known: MYBL2 [HINT, KEGG, SPIKE; PMID 17531812, 19725879]; RBL2 [HINT, IntAct, SPIKE; PMID 17531812, 19725879]

Intercellular roles and location: intracellular